Organism: Conus litteratus
Specific function: Acts as an agonist of neurotensin receptors. It binds to human neurotensin type 1 receptor (NTSR1), rat neurotensin types 1 and 2 receptors (NTSR1/NTSR2) and mouse neurotensin type 3 receptor (SORT1) (By similarity).

Associated metabolites
Neurotensin

Gene Ontology
Cellular component: extracellular region
Molecular function: toxin activity

References
PMID 16908117

Protein: Contulakin-Lt2 (UniProt Q2I2P2, HMDBP13985)